Organism: Arabidopsis thaliana
Source: PlantGSEA

Genes (272):
4CL1, ABCC1, ABCC4, ACD1, ACD2, ACD6, AGP5, AKR4C8, AKRP, AL4, AMT1;1, ARA6, ARGAH2, AT-HF, AT1G05340, AT1G09130, AT1G09500, AT1G23040, AT1G26380, AT1G27100, AT1G62480, AT1G62660, AT1G64710, AT1G68620, AT1G76960,
AT2G01970, AT2G04700, AT2G05910, AT2G17410, AT2G18690, AT2G22690, AT2G23450, AT2G25450, AT2G25670, AT2G26690, AT2G30550, AT2G30930, AT2G33220, AT2G33830, AT2G34250, AT2G34810, AT2G36950, AT2G37130, AT2G37190, AT2G38870, AT2G39110, AT2G39710, AT2G42360, AT2G43210, AT2G43540,
AT2G43945, AT3G02450, AT3G09010, AT3G13950, AT3G16370, AT3G22440, AT3G28270, AT3G28510, AT3G28540, AT3G51330, AT3G51370, AT3G51730, AT3G54150, AT3G57020, AT4G00700, AT4G02580, AT4G10500, AT4G20300, AT4G22750, AT4G24290, AT4G25030, AT4G25900, AT4G32530, AT4G38060, AT4G39830,
AT4G40030, AT5G15610, AT5G21105, AT5G23340, AT5G28040, AT5G60390, AT5G64120, ATBETAFRUCT4, ATBFRUCT1, ATCTH, ATG8E, ATHM2, ATL6, ATL9, ATU2AF65A, ATVPS33, AXS1, BBX29, BCA4, BGL2, BIP1, c-NAD-MDH1, C4H, CAD9, CALS1,
CAX3, CBF1, CBP60G, CCL, CKI1, CKL2, ckl8, CNGC4, CNX1, COBL8, COR413-PM1, COR47, CORI3, CRCK1, CRK10, CRK37, CRK7, CSLG2, CXIP4, CYP76C2, CYP81D8, CYP81H1, CYP83B1, CYP91A2, DIN2,
DND1, DREB1A, EARLI1, EBP, EDA39, EDR2, EDS1, EDS16, EFE, ELI3-2, ERD5, ETR1, FAH1, FATB, FER1, FHY3, FMO GS-OX4, FMO1, FRK1, ftsh3, FUT4, G3Pp1, GA2OX2, GER1, GGH3,
GGT1, GLP9, GolS3, GRF6, GRF7, GRP7, GSH1, GSL05, GTR1, GUN1, HA1, HB-7, HIPP21, HIT1, HOT5, HSF4, HSP18.2, Hsp70-2, HSPRO2, IAA7, IGMT1, J20, KAI2, KLCR1, Lhca6,
LOG1, LOS4, LRR XI-23, LTI30, LTI78, LURP1, LYM2, MLO12, MLO2, MLO6, MP, MPK17, MYBL2, NAP, NFXL1, NHO1, NIA1, NIMIN1, NRAMP3, NYC1, NYE1, OBP4, OHP, PAD4, PAL1,
PAP1, PDIL1-2, PEN2, PEN3, PGIP2, PHV, PIP1;4, PIP1;5, PKT3, PLC1, PLDGAMMA3, PMSR4, PMT6, PNP-A, PP2CA, PR1, PRXCB, PSK2, PTR3, RAD23D, RAP, RAP2.10, RAP2.4, RAV2, RD20,
RD22, RD26, RLP23, RLP38, RLP41, RNS1, SAG13, SAL2, SCL21, SDH1-1, SEC5A, SEN1, SIB2, SNC1, SNRK2.4, SPA2, SQE6, SQP1, SR1, SRG1, SS2, SSI2, STP1, SUC1, SYP122,
TAP46, TCH4, TI1, TIR, TOPP5, TPS8, UGT74E2, UGT84A3, UGT85A2, UNE5, VSP1, VSR7, WAK1, WAK3, WRKY18, WRKY25, WRKY33, WRKY38, WRKY54, WRKY6, WRKY70, XTH7

Gene set: WANG_CBP60G-1_24H_INOCULATION-PSM-ES4326_DN
Down-regulated-Expression profile of cbp60g-1 at 24 hours after inoculation of Psm ES4326 (TableS1 PubmedID:18842091)
Collection: Literature
